Feist2007_EcMetabol_flux2 (BioModels MODEL3023641273): Alanine and Aspartate Metabolism
Organism: Escherichia coli
10 reactions and 11 genes.

1. alanine racemase, EC 5.1.1.1
   L Alanine ⇌ D Alanine  (cytosol)
   Genes: alr or dadX

2. D Amino acid dehydrogenase, EC 1.4.99.1
   D Alanine + FAD + H2O → FADH2 + Ammonium + Pyruvate  (cytosol)
   Genes: dadA Closed in the default model.

3. L alanine transaminase, EC 2.6.1.2
   2 Oxoglutarate + L Alanine ⇌ L Glutamate + Pyruvate  (cytosol)

4. aspartate transaminase, EC 2.6.1.1
   2 Oxoglutarate + L Aspartate ⇌ L Glutamate + Oxaloacetate  (cytosol)
   Genes: aspC

5. L asparaginase, EC 3.5.1.1
   L Asparagine + H2O → L Aspartate + Ammonium  (periplasm)
   Genes: ansB Closed in the default model.

6. Valine pyruvate aminotransferase, EC 2.6.1.66
   3 Methyl 2 oxobutanoate + L Alanine → Pyruvate + L Valine  (cytosol)
   Genes: avtA

7. L asparaginase, EC 3.5.1.1
   L Asparagine + H2O → L Aspartate + Ammonium  (cytosol)
   Genes: ansA or iaaA

8. asparagine synthase glutamine hydrolysing, EC 6.3.5.4
   L Aspartate + ATP + L Glutamine + H2O → AMP + L Asparagine + L Glutamate + H + Diphosphate  (cytosol)
   Genes: asnB

9. asparagine synthetase, EC 6.3.1.1
   L Aspartate + ATP + Ammonium → AMP + L Asparagine + H + Diphosphate  (cytosol)
   Genes: asnA

10. L aspartase, EC 4.3.1.1
   L Aspartate → Fumarate + Ammonium  (cytosol)
   Genes: aspA Closed in the default model.